Proteasomal ubiquitin-dependent pathway in Autographa californica nuclear polyhedrosis virus (AcMNPV)

Class: Protein degradation

Member: Late expression factor 7, gene LEF-7, UniProt P41677
  Location: Host nucleus
  Function: F-box protein that manipulates the host DNA damage response (DRR) in order to promote viral multiplication. Acts as a substrate recognition component of SKP1/Cullin/F-box (SCF) complexes for targeted protein polyubiquitination.
  Evidence for the pathway: experimental (PMID:24027328)
